Relations of Homo sapiens aflatoxin Q1 in Comparative Toxicogenomics Database, through Pathway Commons

aflatoxin Q1 is produced from aflatoxin B1 [PMID 1643250, 3931076, 8975785].